RNF125: pathway-derived functional interactions
Reactome functional interaction network. Organism: Homo sapiens.

- RNF125 acts on [catalysis] IFIH1, RIGI.
- RNF125 is functionally linked, without direction, to [same complex] UBE2D3.